Organism: Bacillus cereus (strain 03BB102)

Sub-pathway: heme O from protoheme
Step 1 of 1: Protoheme IX farnesyltransferase, gene ctaB (BCA_4050), UniProt C1EPV9, EC 2.5.1.141
  heme b + (2E,6E)-farnesyl diphosphate + H2O = Fe(II)-heme o + diphosphate [RHEA:28070]
  Location: Cell membrane; Multi-pass membrane protein
  Evidence for the pathway: by sequence model

Pathway: heme O biosynthesis (porphyrin-containing compound metabolism) in Bacillus cereus (strain 03BB102).
